Pathway figure: NRF2-KEAP1 Pathway Is an Early Responsive Gene Network in Arsenic Exposed Lymphoblastoid Cells
Paper: The NRF2-KEAP1 Pathway Is an Early Responsive Gene Network in Arsenic Exposed Lymphoblastoid Cells. Emilio J. Córdova, et al. PLoS One. 2014;9(2):e88069. PMC3917856, F6
Automatic matches of the figure's words to Homo sapiens gene names (unchecked): JUN, ATF4, VCP, USP14, UBB, STIP1, FTL, HERPUD1, CCT7, FMO1, CLPP, PPIB, ERP29, FTH1, CAT, GPX2, ABCB6, EPHX1, TXN, GCLC, GCLM, GSR, CBR1, AOX1
Automatic matches of the figure's words to Mus musculus gene names (unchecked): Jun, Atf4, 106821731, Vcp, Usp14, Ubb, Stip1, Herpud1, Cct7, Fmo1, Clpp, Ppib, Erp29, Fth1, Cat, Gpx2, Abcb6, Ephx1, Gclc, Gclm, Gsr, Cbr1, Aox1

Caption: Known and novel iAs responsive Nrf2 transcripts are shown. Empty circles depict unaffected target transcripts (not differentially expressed in lymphoblastoid cells). Bold and no continuous line circles indicate the level of increased gene expression as identified within this study. Bold line = 2–5 fold, no continuous line = >10. Bold letter depicted novel Nrf2-target genes identify by microarrays.
